Caption: Strategies to boost neurogenesis as a therapeutic approach for Parkinson’s diseaseThe capacity of NSCs to proliferate and self-renew can be stimulated through different strategies (left). Growth factors such as Cdnf, Lgf, and Fgf together with Egf enhance proliferation of NSCs in the SVZ. P21 is a negative regulator of the cell cycle, and intranasal administration of GD3 inhibits p21 thereby stimulating proliferation. As NSCs express several dopamine receptors, increasing the dopamine concentration in the brain with medication, such as quinpirole, pramipexol, levodopa, or selegiline was shown to stimulate proliferation of NSCs. For therapeutic relevance, NSCs need to differentiate into dopaminergic neurons (right). The Wnt pathway is important for neuronal development, and stimulating Wnt signaling via inhibition of Gsk-3β can stimulate NSC self-renewal as well as differentiation. Ganglioside GM1 improves NSC differentiation through Nurr1 and Gdnf. Besides Gdnf, Bdnf, another growth factor, also stimulated differentiation. Cdnf, cerebral dopamine neurotrophic factor; Lgf, liver growth factor; Fgf, fibroblast growth factor ; Egf, epidermal growth factor; p21, cyclin-dependent kinase inhibitor 1A; Gsk-3β, glycogen synthase kinase-3 beta; Nurr1, nuclear receptor-related 1; Gdnf, glial cell-derived neurotrophic factor; Bdnf, brain-derived neurotrophic factor. Created with BioRender.com
Paper: Neural stem cells of the subventricular zone: A potential stem cell pool for brain repair in Parkinson’s disease. Marloes Verkerke, et al. Stem Cell Reports. 2025 Sep 09;20(9). PMC12447340, F5
Pathway figure: Strategies to boost neurogenesis as a therapeutic approach for Parkinson’s diseaseThe capacity of NSCs to proliferate and self-renew can be stimulated through different strategies (left)
